Compound: Sulfur
KEGG compound C00087
Also called: S; Elemental sulfur

Properties:
  Formula: S
  Exact mass: 31.9721
  Mol weight: 32.07

Reactions:
  Sulfite + Sulfur <=> Thiosulfate (R00864)
  Sulfur + Reduced acceptor <=> Hydrogen sulfide + Acceptor (R03533)
  Glucobrassicin + H2O <=> 3-Indoleacetonitrile + D-Glucose + Sulfate + Sulfur (R04094, EC 3.2.1.147)
  Parathion + [Reduced NADPH---hemoprotein reductase] + Oxygen <=> Paraoxon + [Oxidized NADPH---hemoprotein reductase] + Sulfur + H2O (R05259, EC 1.14.14.1)
  4 Sulfur + 4 H2O + Oxygen <=> 2 Hydrogen sulfide + 2 Sulfite (R07365, EC 1.13.11.55)
  Hydrogen sulfide + 2 Ferricytochrome c <=> Sulfur + 2 Ferrocytochrome c + 2 H+ (R09499, EC 1.8.2.3)
  Hydrogen sulfide + NAD+ <=> Sulfur + NADH + H+ (R10419, EC 1.8.1.18)
  Hydrogen sulfide + NADP+ <=> Sulfur + NADPH + H+ (R10438, EC 1.8.1.18)
  Thiocyanate + 2 Ferricytochrome c + H2O <=> Cyanate + Sulfur + 2 Ferrocytochrome c + H+ (R12631, EC 1.8.2.7)
  N-(Sulfonatooxy)alkanimidothioate <=> Nitrile + Sulfate + Sulfur (R13121, EC 4.8.1.5)
  Tetrathionate + H2O <=> Thiosulfate + Sulfur + Sulfate + H+ (R13400, EC 3.12.1.-)

Pathways:
  Sulfur metabolism (map00920)
  Metabolic pathways (map01100)
  Microbial metabolism in diverse environments (map01120)
  Sulfur cycle (map01320)

Modules:
  Sulfur oxidation, tetrathionate intermediate (S4I) pathway, thiosulfate => sulfur + sulfate + thiosulfate (M00984)
  Sulfide oxidation, sulfide => sulfur (M00985)
  Sulfur reduction, sulfur => sulfide (M00986)

Classification:
  Pesticides > Pesticides > Fungicides > Inorganic fungicides

Comment:
  usually forming a cyclooctasulfur(S8) molecule (CAS: 10544-50-0)
  Same as: D00024

Cross-references:
  CAS: 7704-34-9
  PubChem: 3387
  ChEBI: 17909 26833
  NIKKAJI: J3.750H
